(S)-2-O-Sulfolactate
KEGG compound C02914

[Properties]
* Formula: C3H6O6S
* Exact mass: 169.9885
* Mol weight: 170.14

[Cross-references]
* PubChem: 5837
* ChEBI: 17943 61287
* NIKKAJI: J2.743.706K
